Regulon: PurR regulon
Species: Streptococcus pneumoniae TIGR4
Database: RegPrecise 3
Biological process: Purine metabolism
Effector: 5-phosphoribosyl 1-pyrophosphate
Regulator family: PurR
Regulator locus tag: SP_1979
Regulog: PurR - Streptococcaceae
Regulator type: Transcription factor
Regulation mode: repressor
Size: 13 genes in 4 operons
Method: comparative genomics reconstruction; positions are relative to the first gene's start codon

Regulated operons:
Operon purD-SP_0052-purE-purK
  Site: TAAAACGAACTTT at -56 (score 4.2)
  purD (SP_0051): Phosphoribosylamine--glycine ligase (EC 6.3.4.13)
  SP_0052: Hypothetical protein
  purE (SP_0053): Phosphoribosylaminoimidazole carboxylase catalytic subunit (EC 4.1.1.21)
  purK (SP_0054): Phosphoribosylaminoimidazole carboxylase ATPase subunit (EC 4.1.1.21)
Operon purC-purL-purF-purM-purN-ykjJ-purH
  Site: AAAGGCGAACTTT at -16 (score 4.3)
  purC (SP_0044): Phosphoribosylaminoimidazole-succinocarboxamide synthase (EC 6.3.2.6)
  purL (SP_0045): Phosphoribosylformylglycinamidine synthase, synthetase subunit (EC 6.3.5.3) / Phosphoribosylformylglycinamidine synthase, glutamine amidotransferase subunit (EC 6.3.5.3)
  purF (SP_0046): Amidophosphoribosyltransferase (EC 2.4.2.14)
  purM (SP_0047): Phosphoribosylformylglycinamidine cyclo-ligase (EC 6.3.3.1)
  purN (SP_0048): Phosphoribosylglycinamide formyltransferase (EC 2.1.2.2)
  ykjJ (SP_0049): Teicoplanin resistance protein, predicted
  purH (SP_0050): IMP cyclohydrolase (EC 3.5.4.10) / Phosphoribosylaminoimidazolecarboxamide formyltransferase (EC 2.1.2.3)
Operon guaC
  Site: AAACCCGAACGAT at -141 (score 4.6)
  guaC (SP_1249): GMP reductase (EC 1.7.1.7)
Operon fhs
  Sites: AAAAACGAAGATT at -172 (score 4.6); ATTTACGAACGTT at -89 (score 4.7)
  fhs (SP_1229): Formate--tetrahydrofolate ligase (EC 6.3.4.3)
